taprostene
Homo sapiens, Comparative Toxicogenomics Database, MeSH C039188

Effects on cell and tissue processes:
- taprostene inhibits the reaction [Amino Acids, Peptides, and Proteins results in increased histamine secretion mediated by immunoglobulin], in Adenoids, Mast Cells (PMID 2425570)
